RHEA:80567: 3-methoxy-5-methylphenol + S-adenosyl-L-methionine = 3,5-dimethoxytoluene + S-adenosyl-L-homocysteine + H(+)

Participants:
- 3-methoxy-5-methylphenol: CHEBI:167432; formula C8H10O2, charge 0; SMILES COc1cc(C)cc(O)c1
- S-adenosyl-L-methionine [S-adenosyl-L-methionine zwitterion]: CHEBI:59789; formula C15H23N6O5S, charge 1; SMILES C[S+](CC[C@H]([NH3+])C(=O)[O-])C[C@H]1O[C@@H](n2cnc3c(N)ncnc32)[C@H](O)[C@@H]1O
- 3,5-dimethoxytoluene: CHEBI:141217; formula C9H12O2, charge 0; SMILES COc1cc(C)cc(OC)c1
- S-adenosyl-L-homocysteine [S-adenosyl-L-homocysteine zwitterion]: CHEBI:57856; formula C14H20N6O5S, charge 0; SMILES Nc1ncnc2c1ncn2[C@@H]1O[C@H](CSCC[C@H]([NH3+])C(=O)[O-])[C@@H](O)[C@H]1O
- H(+) [hydron]: CHEBI:15378; formula H, charge 1; SMILES [H+]
Reaction SMILES (left to right): COC1=CC(C)=CC(O)=C1.C[S+](CC[C@H]([NH3+])C(=O)[O-])C[C@H]1O[C@@H](N2C=NC3=C2N=CN=C3N)[C@H](O)[C@@H]1O>>COC1=CC(C)=CC(OC)=C1.NC1=NC=NC2=C1N=CN2[C@@H]1O[C@H](CSCC[C@H]([NH3+])C(=O)[O-])[C@@H](O)[C@H]1O.[H+]
Status: approved, chemically balanced.
Cross-references: MetaCyc RXN-9018

Literature: PMID:12177504
